Pathway figure: Disease-based pathway analysis of genes involved in the pathogenesis of lung diseases and respiratory failure
Paper: Bioinformatic analysis of SMN1–ACE/ACE2 interactions hinted at a potential protective effect of spinal muscular atrophy against COVID-19-induced lung injury. Zheng Li, et al. Brief Bioinform. 2020 Nov 14 :bbaa285. PMC7717145, Figure 1
Automatic matches of the figure's words to Homo sapiens gene names (unchecked): MBL2, IL5, PTEN, SFTPC, ACE2, FOXF1, NKX2-1, CFTR, ACE, TLR4, TNF, CSF2, STRAP

Caption: Disease-based pathway analysis of genes involved in the pathogenesis of lung diseases and respiratory failure. (A) Genes involved in these two disease entities retrieved from DisGeNET include ACE, ACE2, FOXF1, CFTR, CSF2, TNF, TLR4 and CXCL8. (B) Functional protein-protein association networks between SMN1, SMN1-interacting proteins and respiratory disease-related proteins (including ACE and ACE2) were analyzed by STRING.
